Innate immunity to dengue virus infection and subversion of antiviral responses
Innate immunity to dengue virus infection and subversion of antiviral responses. Angela M. Green, et al. J Mol Biol. ;426(6):1148-1160. PMC4174300, F2

DENV RNA is recognized by pattern recognition receptors TLR-3 (A) and MDA5 and RIG-I (B), resulting in a signaling cascade that induces IFN-α/β production. Viral infection induces the host RNAi pathway (C) to control viral RNA replication; hypertrophy of the ER (D), where viral translation and replication occurs, and autophagy (E) to balance cellular stress and prevent apoptosis.

Text mining of the figure suggests these Homo sapiens genes: MAVS, TLR3, TRAF6, TRAF3, IRF3
